Porphobilinogen
Sus scrofa, Comparative Toxicogenomics Database, MeSH D011162

Effects on cell and tissue processes:
- [deoxynivalenol affects regulation of cellular metabolic process] which results in decreased abundance of Porphobilinogen, in Intestinal Mucosa, Cell Line (PMID 35307453)
